Ortholog: Rountreeviridae DNA polymerase
KEGG ortholog K26705
Symbol: pol

## Functional classification
KEGG Orthology (KO) > Not Included in Pathway or Brite > Unclassified: genetic information processing > Viral proteins
